Zfp385a (zinc finger protein 385A)
Mus musculus, TRRUST v2

Content: regulatory links found by sentence-based text mining and checked by hand

Activated targets (1):
- Trp53 (transformation related protein 53): PMID 17719541, 21402775

Targets, direction not stated (1):
- Cebpa (CCAAT/enhancer binding protein alpha): PMID 18418387
